Relations of Homo sapiens TTBK1 in PhosphoSitePlus, through Pathway Commons

TTBK1 controls phosphorylation of MAPT [PMID 8506352, 8858002, 9614189, 9716264, 9771888, 9832145 and 136 more].